MNXR151496: deoxyribose-phosphate aldolase

Reaction: glyceraldehyde 3-phosphate + propanal = 2-Methyl-2-deoxypentose 5-phosphate
Not balanced or not checked.
Compounds:
- glyceraldehyde 3-phosphate (MNXM1372044; chebi:17138), C3H7O6P, charge 0, SMILES O=CC(O)COP(=O)(O)O
- propanal (MNXM821; chebi:17153), C3H6O, charge 0, SMILES CCC=O
- 2-Methyl-2-deoxypentose 5-phosphate (MNXM163657; sabiorkM:27335)
EC numbers: 4.1.2.4 (deoxyribose-phosphate aldolase)

The same reaction in each source database:
- SABIO-RK 12070: Glyceraldehyde 3-phosphate + Propanal = 2-Methyl-2-deoxypentose 5-phosphate
